Brg1-based SWI/SNF complex
Homo sapiens, CORUM

A subset of ING1-mSin3 HDAC complex was also shown to be associated with Brg1-based SWI/SNF chromatin remodelingcomplexes.

Synonyms: Brg1-based SWI/SNF chromatin remodeling complex
Functions: mitotic cell cycle; DNA topological change; regulation of DNA-templated transcription; regulation of cell cycle; regulation of RNA biosynthetic process
Cell line: HeLa S3 cells
Purification: far western blotting
Reference: PMID 16387653

Subunits (4):
- SMARCB1 (SWI/SNF related BAF chromatin remodeling complex subunit B1): SWI/SNF-related matrix-associated actin-dependent regulator of chromatin subfamily B member 1
- ACTL6A (actin like 6A): Actin-like protein 6A
- SMARCC2 (SWI/SNF related BAF chromatin remodeling complex subunit C2): SWI/SNF complex subunit SMARCC2
- SMARCC1 (SWI/SNF related BAF chromatin remodeling complex subunit C1): SWI/SNF complex subunit SMARCC1
